Rlbp1, retinaldehyde binding protein 1 (Rattus norvegicus)

Lipid-related gene in the LIPID MAPS Proteome Database (LMP013096). Gene ID 293049. UniProt D3Z956.

Alternate names: retinaldehyde-binding protein 1;
Map Location: 1q31
Similarity: Contains CRAL-TRIO domain
Reactome pathways: Disease; Diseases associated with visual transduction; Retinoid cycle disease events; Signal Transduction; The canonical retinoid cycle in rods (twilight vision); The retinoid cycle in cones (daylight vision); Visual phototransduction
GO function: 11-cis retinal binding (IEA); transporter activity (IEA)
GO component: cell body (IDA); intracellular (IEA)
Domains: CRAL-TRIO domain; CRAL/TRIO, N-terminal domain; Cellular retinaldehyde binding/alpha-tocopherol transport